10-Formyltetrahydrofolate + UDP-L-Ara4N <=> Tetrahydrofolate + UDP-L-Ara4FN
KEGG reaction R07660

Equation:
10-Formyltetrahydrofolate + UDP-L-Ara4N <=> Tetrahydrofolate + UDP-L-Ara4FN

Compounds:
Tetrahydrofolate (C00101, C19H23N7O6)
10-Formyltetrahydrofolate (C00234, C20H23N7O7)
UDP-L-Ara4N (C16153, C14H23N3O15P2)
UDP-L-Ara4FN (C16154, C15H23N3O16P2)

Substrate-product pairs:
Tetrahydrofolate / 10-Formyltetrahydrofolate (RC00026)
UDP-L-Ara4N / UDP-L-Ara4FN (RC01575)

Pathways:
Biosynthesis of various nucleotide sugars (map00541)
Metabolic pathways (map01100)
Biosynthesis of nucleotide sugars (map01250)

Modules:
Und-P-alpha-L-Ara4N biosynthesis, UDP-Glc => UDP-L-Ara4FN => Und-P-alpha-L-Ara4N (M00761)

Enzymes:
UDP-4-amino-4-deoxy-L-arabinose formyltransferase (EC 2.1.2.13)

Orthologs:
UDP-4-amino-4-deoxy-L-arabinose formyltransferase / UDP-glucuronic acid dehydrogenase (UDP-4-keto-hexauronic acid decarboxylating) (arnA, pmrI, K10011): E. coli arnA

Cross-references:
RHEA: 24709
